Source: MetaCyc pathway diagram

Processes:
1. phosphoenolpyruvate + UDP-N-acetyl-α-D-glucosamine => phosphate + UDP-N-acetyl-α-D-glucosamine-enolpyruvate
   catalysed by: MurA; MurZ (inhibited by fosfomycin); MurA (inhibited by fosfomycin); MurA (inhibited by fosfomycin, UDP-N-acetyl-α-D-muramate, UDP-N-acetyl-α-D-glucosamine 3'-phosphate, bromoacetate)
2. H+ + NADPH + UDP-N-acetyl-α-D-glucosamine-enolpyruvate => NADP+ + UDP-N-acetyl-α-D-muramate
   catalysed by: MurB
3. ATP + UDP-N-acetyl-α-D-muramate + ala => ADP + phosphate + UDP-N-acetyl-α-D-muramoyl-L-alanine + H+
   catalysed by: MurC; MurC (needs or is activated by Mn2+, Mg2+) (inhibited by β-fluoro-L-alanine, 3-nitrilo-L-alanine, 3-chloro-L-alanine)
4. glu <=> D-glt
   catalysed by: MurI (needs or is activated by UDP-N-acetyl-α-D-muramoyl-L-alanine); MurI; MurI (inhibited by 3-chloro-D-alanine)
5. ATP + UDP-N-acetyl-α-D-muramoyl-L-alanine + D-glt => ADP + phosphate + H+ + UDP-N-acetyl-α-D-muramoyl-L-alanyl-D-glutamate
   catalysed by: MurD; MurD (needs or is activated by Co2+, Mg2+, Mn2+); MurD (needs or is activated by Mg2+, K+) (inhibited by phosphate, UDP-N-acetyl-α-D-muramoyl-L-alanyl-D-glutamate, DDP-N-acetylmuramoyl-L-alanyl-D-glutamate)
6. ATP + UDP-N-acetyl-α-D-muramoyl-L-alanyl-D-glutamate + lys => UDP-N-acetyl-α-D-muramoyl-L-alanyl-γ-D-glutamyl-L-lysine + ADP + phosphate + H+
   catalysed by: MurE
7. 2 D-ala + ATP => H+ + ADP + phosphate + D-alanyl-D-alanine
   catalysed by: DdlB (inhibited by an aminoalkylphosphinate, D-cycloserine, D-alanyl-D-alanine); Ddl (needs or is activated by K+) (inhibited by D-cycloserine); Ddl (inhibited by D-cycloserine); DdlA (inhibited by D-cycloserine, D-alanyl-D-alanine, an aminoalkylphosphinate)
8. ATP + UDP-N-acetyl-α-D-muramoyl-L-alanyl-γ-D-glutamyl-L-lysine + D-alanyl-D-alanine => ADP + phosphate + H+ + UDP-N-acetyl-α-D-muramoyl-L-alanyl-γ-D-glutamyl-L-lysyl-D-alanyl-D-alanine
   catalysed by: MurF
9. H2O + UDP-N-acetyl-α-D-muramoyl-L-alanyl-γ-D-glutamyl-L-lysyl-D-alanyl-D-alanine => D-ala + UDP-N-acetyl-α-D-muramoyl-L-alanyl-γ-D-glutamyl-L-lysyl-D-alanine
   catalysed by: DdcY
10. di-trans,octa-cis-undecaprenyl phosphate + UDP-N-acetyl-α-D-muramoyl-L-alanyl-γ-D-glutamyl-L-lysyl-D-alanine => UMP + undecaprenyl-diphospho-N-acetylmuramoyl-L-alanyl-γ-D-glutamyl-L-lysyl- D-alanine
11. UDP-N-acetyl-α-D-glucosamine + undecaprenyl-diphospho-N-acetylmuramoyl-L-alanyl-γ-D-glutamyl-L-lysyl- D-alanine => ditrans,octacis-undecaprenyldiphospho-N-acetyl-(N-acetylglucosaminyl)muramoyl-L-alanyl-γ-D-glutamyl-L-lysyl-D-alanine + UDP + H+
12. ammonium + ditrans,octacis-undecaprenyldiphospho-N-acetyl-(N-acetylglucosaminyl)muramoyl-L-alanyl-γ-D-glutamyl-L-lysyl-D-alanine => ditrans,octacis-undecaprenyldiphospho-N-acetyl-(N-acetylglucosaminyl)muramoyl-L-alanyl-γ-D-isoglutaminyl-L-lysyl-D-alanine + H2O
13. D-aspartate + ditrans,octacis-undecaprenyldiphospho-N-acetyl-(N-acetylglucosaminyl)muramoyl-L-alanyl-γ-D-isoglutaminyl-L-lysyl-D-alanine + ATP => H+ + ditrans,octacis-undecaprenyldiphospho-N-acetyl-(N-acetylglucosaminyl)muramoyl-L-alanyl-γ-D-isoglutaminyl-N-(β-D-asparatyl)-L-lysyl-D-alanine + phosphate + ADP
14. ditrans,octacis-undecaprenyldiphospho-N-acetyl-(N-acetylglucosaminyl)muramoyl-L-alanyl-γ-D-isoglutaminyl-N-(β-D-asparatyl)-L-lysyl-D-alanine + ammonium => H2O + ditrans,octacis-undecaprenyldiphospho-N-acetyl-(N-acetylglucosaminyl)muramoyl-L-alanyl-γ-D-isoglutaminyl-N-(β-D-asparaginyl)-L-lysyl-D-alanine
15. a peptidoglycan with (L-alanyl-γ-D-glutamyl-L-lysyl-D-alanyl-D-alanine) pentapeptide + ditrans,octacis-undecaprenyldiphospho-N-acetyl-(N-acetyl-β-D-glucosaminyl)muramoyl-L-alanyl-γ-D-glutamyl-L-lysyl-D-alanyl-D-alanine => a peptidoglycan with (L-alanyl-γ-D-glutamyl-L-lysyl-D-alanyl-D-alanine) pentapeptide + di-trans,octa-cis-undecaprenyl diphosphate
   catalysed by: Mgt; PBP2 D,D-transpeptidase (inhibited by a β-lactam, methicillin)
16. H+ + 2 a peptidoglycan dimer (E. faecium, tetrapeptide) => a peptidoglycan tetramer with an L,D cross-link (Enterococcus faecium) + D-ala
   catalysed by: Ldt [plasma membrane] (inhibited by imipenem [plasma membrane])
17. 2 ditrans,octacis-undecaprenyldiphospho-N-acetyl-(N-acetylglucosaminyl)muramoyl-L-alanyl-γ-D-isoglutaminyl-N-(β-D-asparaginyl)-L-lysyl-D-alanine => a peptidoglycan dimer (E. faecium, tetrapeptide) + di-trans,octa-cis-undecaprenyl diphosphate + H+

Pathway name: peptidoglycan biosynthesis V (β-lactam resistance)

Identifier: PWY-6470
